Oxygen
Crassostrea virginica, Comparative Toxicogenomics Database, MeSH D010100

Oxygen deficiency results in increased expression of mRNA:
- EGLN1, HIF1A (PMID 21106446)
